Polr2a: innate immunity interactions
Curated in InnateDB. Organism: Mus musculus.

- Marco interacts with Polr2a (transcriptional regulation; Marco dna). chromatin immunoprecipitation assay, macrophage, PMID 21490276
- Polr2a interacts with Cxcl10 (physical association; Cxcl10 dna). chromatin immunoprecipitation assay, macrophage, bone marrow, PMID 26179904
- Polr2a interacts with Gapdh (physical association; Gapdh dna). chromatin immunoprecipitation assay, macrophage, bone marrow, PMID 26179904
- Polr2a interacts with Il1a (physical association; Il1a dna). chromatin immunoprecipitation assay, macrophage, bone marrow, PMID 26179904
- Tnf interacts with Polr2a (physical association; Tnf dna). chromatin immunoprecipitation assay, macrophage, bone marrow, PMID 21726630